Vmn1r232 (MGI:MGI:2159625)
GO-CAM causal activity model. Organism: Mus musculus.

Annotated activities:
- Vmn1r232 acts causally upstream of or within response to pheromone [sequence similarity: PMID 11802169]
- Vmn1r232 has pheromone binding [sequence similarity: PMID 11802169]
- Vmn1r232 has pheromone receptor activity [sequence similarity: PMID 11802169]
Other statements:
- Vmn1r232 (located in plasma membrane) [sequence similarity: PMID 11802169]